ModelSEED biochemistry: compounds

N-palmitoyl-L-lysine (cpd48393): formula C22H44N2O3, charge 0, mass 384.601; SMILES CCCCCCCCCCCCCCCC(=O)N[C@@H](CCCC[NH3+])C(=O)[O-]; InChIKey OLDGKSQBWGEFNM-FQEVSTJZSA-N; synonyms N-palmitoyl Lys; N-palmitoyllysine; palmitoyl Lys; MetaCyc CPD-25807
N-palmitoyl-L-valine (cpd48394): formula C21H40NO3, charge -1, mass 354.552; SMILES CCCCCCCCCCCCCCCC(=O)N[C@H](C(=O)[O-])C(C)C; InChIKey OGLNTVZUARMGNY-FQEVSTJZSA-M; synonyms N-(hexadecanoyl)-L-valine; N-palmitoyl Val; N-palmitoylvaline; MetaCyc CPD-25767
N-palmitoyl-L-glutamine (cpd48395): formula C21H39N2O4, charge -1, mass 383.55; SMILES CCCCCCCCCCCCCCCC(=O)N[C@@H](CCC(N)=O)C(=O)[O-]; InChIKey KCXYSRAVPMMHKU-SFHVURJKSA-M; synonyms N-palmitoyl Gln; N-palmitoylglutamine; palmitoyl Gln; MetaCyc CPD-25804
N-oleoyl-L-arginine (cpd48396): formula C24H46N4O3, charge 0, mass 438.652; SMILES CCCCCCCC/C=C\CCCCCCCC(=O)N[C@@H](CCC[NH+]=C(N)N)C(=O)[O-]; InChIKey YZYYKAWTXPUEGT-YUQDSPFASA-N; synonyms N-(9Z-octadecenoyl)-L-arginine; N-[(9Z)-octadecenoyl]-L-arginine; N-oleoyl Arg; N-oleoylarginine; oleoyl Arg; MetaCyc CPD-25763
sutherlandin (cpd48397): formula C11H17NO7, charge 0, mass 275.258; SMILES N#C/C=C(/CO)CO[C@@H]1O[C@H](CO)[C@@H](O)[C@H](O)[C@H]1O; InChIKey FOSRVZARVZHBSO-JVNCHOTKSA-N; synonyms (Z)-3-(hydroxymethyl)-4-[(2R,3R,4S,5S,6R)-3,4,5-trihydroxy-6-(hydroxymethyl)oxan-2-yl]oxybut-2-enenitrile; MetaCyc CPD-22486; reaction: UDP-glucose + 4-hydroxy-3-(hydroxymethyl)-2-butenenitrile <=> UDP + H+ + sutherlandin (rxn58134)
osmaronin (cpd48399): formula C11H17NO6, charge 0, mass 259.258; SMILES C/C(=C/C#N)CO[C@@H]1O[C@H](CO)[C@@H](O)[C@H](O)[C@H]1O; InChIKey DAVUWBZDLSJMFA-GMLQCYRESA-N; synonyms (Z)-3-Methyl-4-[(2R,3R,4S,5S,6R)-3,4,5-trihydroxy-6-(hydroxymethyl)oxan-2-yl]oxybut-2-enenitrile; MetaCyc CPD-22481; reaction: UDP-glucose + (Z)-4-hydroxy-3-methylbut-2-enenitrile <=> UDP + H+ + osmaronin (rxn58568)
N-palmitoyl-L-alanine (cpd48400): formula C19H36NO3, charge -1, mass 326.498; SMILES CCCCCCCCCCCCCCCC(=O)N[C@@H](C)C(=O)[O-]; InChIKey NRBFOSKZAWRBJI-KRWDZBQOSA-M; synonyms N-palmitoylalanine; palmitoyl Ala; MetaCyc CPD-25801
a [phycoerythrocyanin alpha-subunit]-Cys84-(15Z)-phycoviolobilin (cpd48432): formula C36H42N5O7R2S, charge -1; SMILES *[NH2+][C@@H](CSC(C)C1=C(C)C(=O)N[C@H]1Cc1[nH]c(/C=c2\[nH]c(=CC3=NC(=O)C(CC)=C3C)c(C)c2CCC(=O)[O-])c(CCC(=O)[O-])c1C)C(*)=O; synonyms PecA; MetaCyc 15-Z-alpha-Phycoerythrocyanins; reaction: a [phycoerythrocyanin alpha-subunit]-Cys84-(15Z)-phycoviolobilin <=> L-Cysteine-Desulfurases + (2R,3E)-phycocyanobilin (rxn58012)
a 27-hydroxyoctacosanoyl-[acp] (cpd48442): formula C39H75N2O9PRS, charge -2; SMILES *[NH2+][C@@H](COP(=O)([O-])OCC(C)(C)[C@@H](O)C(=O)NCCC(=O)NCCSC(=O)CCCCCCCCCCCCCCCCCCCCCCCCCC(C)O)C(*)=O; synonyms 3-OH-28:0-ACP; a 27-hydroxyoctacosanoyl-[acyl-carrier-protein]; MetaCyc 27-hydroxy-octacosanoyl-ACP; reaction: H+ + alpha-Kdo-(2->4)-alpha-Kdo-(2->6)-lipid IVA (Brucella) + a 27-hydroxyoctacosanoyl-[acp] <=> ACP + alpha-Kdo-(2->4)-alpha-Kdo-(2->6)-(27-hydroxyoctacosanoyl)-lipid IVA (Brucella) (rxn57911)
an [sRNA]-3'-end 2'-O-methylated ribonucleotide (cpd48448): formula C6H10O7PR2, charge -1; SMILES *OP(=O)([O-])OC[C@H]1O[C@@H](*)[C@H](OC)[C@@H]1O; MetaCyc 2Prime-O-methyl-3Prime-Terminated-sRNAs; reaction: S-Adenosyl-L-methionine + an [sRNA]-3'-end ribonucleotide <=> S-Adenosyl-homocysteine + H+ + an [sRNA]-3'-end 2'-O-methylated ribonucleotide (rxn59104)
3-methyl-2-hydroxybutanoyl-[PCP1 domain within HctF NRPS] (cpd48481): formula C19H34N3O10PR2S, charge 0; SMILES *[NH2+][C@@H](COP(=O)([O-])OCC(C)(C)[C@@H](O)C(=O)NCCC(=O)NCCSC(=O)C(O)C(C)C)C(*)=O; MetaCyc 3-Me-2-OH-butanoyl-HctF-PCP1-Domain; reaction: O2 + 2 H+ + 2 Reduced-ferredoxins + 3-methyl-2-hydroxybutanoyl-[PCP1 domain within HctF NRPS] <=> H2O + 2 Oxidized-ferredoxins + 2,3-dihydroxy-3-methylbutanoyl-[PCP1 domain within HctF NRPS] (rxn58198)
3-methyl-2-hydroxybutanoyl-[PCP1 domain within HctE NRPS] (cpd48482): formula C19H34N3O10PR2S, charge 0; SMILES *[NH2+][C@@H](COP(=O)([O-])OCC(C)(C)[C@@H](O)C(=O)NCCC(=O)NCCSC(=O)C(O)C(C)C)C(*)=O; MetaCyc 3-Methyl-2-hydroxybutanoyl-HctE-PCP1-Domain; reaction: O2 + 2 H+ + 2 Reduced-ferredoxins + 3-methyl-2-hydroxybutanoyl-[PCP1 domain within HctE NRPS] <=> H2O + 2 Oxidized-ferredoxins + 2,3-dihydroxy-3-methylbutanoyl-[PCP1 domain within HctE NRPS] (rxn57699)
a 3-oxoacyl-[acp domain within a fatty acid synthase] (cpd48485): formula C17H27N3O10PR3S, charge 0; SMILES *[NH2+][C@@H](COP(=O)([O-])OCC(C)(C)[C@@H](O)C(=O)NCCC(=O)NCCSC(=O)CC(*)=O)C(*)=O; MetaCyc 3-Oxo-Acyl-TYPE-I-FAS-ACPs; reaction: NADP + a (3R)-3-hydroxyacyl-[acp domain within a fatty acid synthase] <=> NADPH + H+ + a 3-oxoacyl-[acp domain within a fatty acid synthase] (rxn57781)
an [sRNA]-3'-end ribonucleotide (cpd48501): formula C5H8O7PR2, charge -1; SMILES *OP(=O)([O-])OC[C@H]1O[C@@H](*)[C@H](O)[C@@H]1O; MetaCyc 3Prime-OH-Terminated-sRNAs; reaction: S-Adenosyl-L-methionine + an [sRNA]-3'-end ribonucleotide <=> S-Adenosyl-homocysteine + H+ + an [sRNA]-3'-end 2'-O-methylated ribonucleotide (rxn59104)
a (3R)-3-hydroxy-13-methyltetradecanoyl-[acp] (cpd48502): formula C29H54N3O10PR2S, charge 0; SMILES *[NH2+][C@@H](COP(=O)([O-])OCC(C)(C)[C@@H](O)C(=O)NCCC(=O)NCCSC(=O)C[C@H](O)CCCCCCCCCC(C)C)C(*)=O; MetaCyc 3R-3-hydroxy13-methyltetradecanoyl-ACPs; reaction: UDP-N-acetylglucosamine + a (3R)-3-hydroxy-13-methyltetradecanoyl-[acp] <=> ACP + UDP-3-O-[(3R)-3-hydroxy-13-methyltetradecanoyl]-N-acetyl-alpha-D-glucosamine (rxn57948)
an (S)-4-chloro-3-hydroxy-3-methylglutaryl-ACPI domain within [CurA pks] (cpd48509): formula C20H32ClN3O12PR2S, charge -1; SMILES *[NH2+][C@@H](COP(=O)([O-])OCC(C)(C)[C@@H](O)C(=O)NCCC(=O)NCCSC(=O)CC(C)(O)C(Cl)C(=O)[O-])C(*)=O; MetaCyc 4-Chloro-HMG-CurA-ACPI-Domain; reaction: an (S)-4-chloro-3-hydroxy-3-methylglutaryl-ACPI domain within [CurA pks] <=> H2O + a 4-chloro-3-methylpent-2-enedioyl-ACPI domain within [CurA pks] (rxn57924)
a 4-phosphooxy-L-aspartyl-[tRNAAsn] (cpd48518): formula C32H38N12O27P4R, charge -5; SMILES *OP(=O)([O-])OC[C@H]1O[C@@H](n2ccc(N)nc2=O)[C@H](O)[C@@H]1OP(=O)([O-])OC[C@H]1O[C@@H](n2ccc(N)nc2=O)[C@H](O)[C@@H]1OP(=O)([O-])OC[C@H]1O[C@@H](n2cnc3c(N)ncnc32)[C@H](OC(=O)[C@@H](N)CC(=O)OP(=O)([O-])[O-])[C@@H]1O; MetaCyc 4-Phosphooxy-L-aspartyl-tRNAAsn; reaction: NH3 + a 4-phosphooxy-L-aspartyl-[tRNAAsn] <=> Phosphate + H+ + Charged-ASN-tRNAs (rxn59972)
a 5,5-dichlorohexanoyl-[acp] (cpd48521): formula C17H29Cl2N2O8PRS, charge -2; SMILES *[NH2+][C@@H](COP(=O)([O-])OCC(C)(C)[C@@H](O)C(=O)NCCC(=O)NCCSC(=O)CCCC(C)(Cl)Cl)C(*)=O; synonyms a 5,5-dichlorohexanoyl-[acyl-carrier protein]; MetaCyc 5-5-Dichloro-Hexanoyl-ACPs; reaction: NADPH + S-Adenosyl-L-methionine + 2 H+ + Malonyl-CoA + a 5,5-dichlorohexanoyl-[acp] + a holo acp domain within [HctD PKS] <=> NADP + CoA + CO2 + S-Adenosyl-homocysteine + ACP + a 7,7-dichloro-3-hydroxyl-2-methyloctanoyl-[acp domain within HctD PKS] (rxn58035)
a 5'-phospho-[polynucleotide] (cpd48531): formula C15H18O19P4R7, charge -5; SMILES *OP(=O)([O-])O[C@H]1[C@@H](*)[C@H](*)O[C@@H]1COP(=O)([O-])O[C@H]1[C@@H](*)[C@H](*)O[C@@H]1COP(=O)([O-])O[C@H]1[C@@H](*)[C@H](*)O[C@@H]1COP(=O)([O-])[O-]; MetaCyc 5-Prime-Phosphate-Polynucleotides; reaction: H2O + a 5'-phospho-[polynucleotide] <=> Phosphate + a polynucleotide (rxn58306)
a 5'-triphospho-ribonucleotide-[mRNA] (cpd48533): formula C5H8O16P4R2, charge -4; SMILES *OP(=O)([O-])O[C@H]1[C@@H](O)[C@H](*)O[C@@H]1COP(=O)([O-])OP(=O)([O-])OP(=O)([O-])O; MetaCyc 5-ppp-RiboNuc-mRNA; reaction: H2O + a 5'-triphospho-ribonucleotide-[mRNA] <=> Phosphate + H+ + a diphospho-5'-ribonucleotide-[mRNA] (rxn60577)
a 5'-phospho-adenosine-[RNA] (cpd48534): formula C15H18N5O16P3R2, charge -4; SMILES *OP(=O)([O-])O[C@H]1[C@@H](O)[C@H](*)O[C@@H]1COP(=O)([O-])O[C@@H]1[C@H](O)[C@@H](COP(=O)([O-])[O-])O[C@H]1n1cnc2c(N)ncnc21; MetaCyc 5-prime-phospho-adenosine-RNA; reaction: H2O + a 5'-NAD-capped-[RNA] <=> 2 H+ + Nicotinamide ribonucleotide + a 5'-phospho-adenosine-[RNA] (rxn58978)
a 5'-Ap4-capped-[RNA] (cpd48558): MetaCyc A-5-prime-Ap4-capped-RNA; reaction: H2O + ATP + mRNAs <=> PPi + a 5'-Ap4-capped-[RNA] (rxn59926)
a 5'-NAD-capped-[RNA] (cpd48559): formula C26H32N7O23P4R2, charge -3; SMILES *OP(=O)([O-])O[C@H]1[C@@H](O)[C@H](*)O[C@@H]1COP(=O)([O-])O[C@@H]1[C@H](O)[C@@H](COP(=O)([O-])OP(=O)([O-])OC[C@H]2O[C@@H]([n+]3cccc(C(N)=O)c3)[C@H](O)[C@@H]2O)O[C@H]1n1cnc2c(N)ncnc21; MetaCyc A-5-prime-NAD-capped-RNA; reaction: H2O + a 5'-NAD-capped-[RNA] <=> 2 H+ + Nicotinamide ribonucleotide + a 5'-phospho-adenosine-[RNA] (rxn58978)
a DNA containing AP sites on opposing strands (cpd48560): formula C30H44O40P8R8, charge -9; SMILES OC1C[C@H](OP([O-])(=O)OC[C@H]2O[C@@H](*)C[C@@H]2OP([O-])(=O)O*)[C@@H](COP([O-])(=O)O[C@H]2C[C@H](*)O[C@@H]2COP([O-])(=O)O*)O1.OC1C[C@H](OP([O-])(=O)OC[C@H]2O[C@@H](*)C[C@@H]2OP([O-])(=O)O*)[C@@H](COP([O-])(=O)O[C@H]2C[C@H](*)O[C@@H]2COP([O-])(=O)[O-]*)O1; MetaCyc A-DNA-WITH-OPPOSING-AP-SITE; reaction: H2O + a mechlorethamine derived interstrand DNA crosslink <=> a mechlorethamine derived bis-guanyl compound + a DNA containing AP sites on opposing strands (rxn58202)
a mechlorethamine derived interstrand DNA crosslink (cpd48561): formula C25H33N11O20P4R4, charge -2; SMILES *OP(=O)([O-])OC[C@@H]1O[C@H](n2c[n+](CCN(C)CC[n+]3cn([C@H]4C[C@H](OP(=O)([O-])O*)[C@@H](COP(=O)([O-])O*)O4)c4nc(N)[nH]c(=O)c43)c3c(=O)[nH]c(N)nc32)C[C@H]1OP(=O)([O-])O*; synonyms NM5-ICL; MetaCyc A-NM5-ICL; reaction: H2O + a mechlorethamine derived interstrand DNA crosslink <=> a mechlorethamine derived bis-guanyl compound + a DNA containing AP sites on opposing strands (rxn58202)
a RecA DNA recombination and repair protein (cpd48562): MetaCyc A-RECA-PROTEIN; reaction: H2O + ATP + a-double-stranded-DNA-with-a-blunt-end + a RecA DNA recombination and repair protein <=> ADP + Phosphate + H+ + A-DOUBLE-STRANDED-DNA-WITH-A-3-OVERHANG (rxn59686)
an acetyl-ACPL domain within [CurA pks] (cpd48566): formula C16H28N3O9PR2S, charge 0; SMILES *[NH2+][C@@H](COP(=O)([O-])OCC(C)(C)[C@@H](O)C(=O)NCCC(=O)NCCSC(C)=O)C(*)=O; MetaCyc Acetyl-CurA-ACPL-Domain; reaction: H+ + an acetyl-ACPL domain within [CurA pks] + a malonyl-ACPI domain within [CurA pks] <=> CO2 + an acetoacetyl-ACPI domain within [CurA pks] + a holo ACPL domain within [CurA pks] (rxn57701)
a carboxy-adenylated [sulfur-carrier protein with a C-terminal Gly-Gly] (cpd48579): formula C14H19N7O9PR, charge 0; SMILES *[NH2+]CC(=O)NCC(=O)OP(=O)([O-])OC[C@H]1O[C@@H](n2cnc3c(N)ncnc32)[C@H](O)[C@@H]1O; MetaCyc Adenylated-Sulfur-Carriers-Gly-Gly; reaction: Donor-H2 + Sulfurated-Sulfur-Acceptors + a carboxy-adenylated [sulfur-carrier protein with a C-terminal Gly-Gly] <=> AMP + H+ + Acceptor + Unsulfurated-Sulfur-Acceptors + a thiocarboxylated [sulfur-carrier protein with a C-terminal Gly-Gly] (rxn57389)
an L-alanyl-[ClbB polyketide synthase] (cpd48580): formula C17H32N4O9PR2S, charge 1; SMILES *[NH2+][C@@H](COP(=O)([O-])OCC(C)(C)[C@@H](O)C(=O)NCCC(=O)NCCSC(=O)[C@H](C)[NH3+])C(*)=O; MetaCyc Ala-ClbB-PKS; reaction: an L-alanyl-[ClbB polyketide synthase] + myristoyl-D-asparaginyl-[ClbN polyketide synthase] <=> H+ + a holo [ClbN polyketide synthase] (rxn57644)
an L-alanyl-[tRNAPro] (cpd48581): formula C31H40N12O22P3R, charge -2; SMILES *OP(=O)([O-])OC[C@H]1O[C@@H](n2ccc(N)nc2=O)[C@H](O)[C@@H]1OP(=O)([O-])OC[C@H]1O[C@@H](n2ccc(N)nc2=O)[C@H](O)[C@@H]1OP(=O)([O-])OC[C@H]1O[C@@H](n2cnc3c(N)ncnc32)[C@H](O)[C@@H]1OC(=O)[C@H](C)[NH3+]; MetaCyc Ala-tRNA-Pro; reaction: H2O + an L-alanyl-[tRNAPro] <=> L-Alanine + PRO-tRNAs (rxn60623)
3-amino-5-hydroxybenzoyl-[acyl-carrier protein] (cpd48584): formula C21H31N4O10PR2S, charge 0; SMILES *[NH2+][C@@H](COP(=O)([O-])OCC(C)(C)[C@@H](O)C(=O)NCCC(=O)NCCSC(=O)c1cc(N)cc(O)c1)C(*)=O; MetaCyc Amino-Hydroxybenzoyl-ACP; reaction: UDP-glucosamine + 3-amino-5-hydroxybenzoyl-[acyl-carrier protein] <=> UDP + H+ + N-glucosaminyl-3-amino-5-hydroxybenzoyl-[acyl-carrier protein] (rxn57720)